Pathway figure: Glucose metabolic pathway
Paper: Proteomics as a Tool for Understanding Schizophrenia. Daniel Martins-de-Souza. Clin Psychopharmacol Neurosci. 2011 Dec;9(3):95-101. PMC3569116, F1
Candidate Homo sapiens genes, from OCR of the figure and alias matching: ALDOC, TPI1, GAPDH, PGK1, PGAM1, ENO2, DLD
Candidate Mus musculus genes, from OCR of the figure and alias matching: Hk, Aldoc, Tpi1, Gapdh, Pgk1, Pgam1, Eno2, Dld

Caption: Glucose metabolic pathway. The black boxes show the differentially expressed enzymes and metabolites revealed by proteomics in the glycolysis found in SCZ brain tissue (Illustration by KEGG - http://www.genome.jp/kegg). HK, hexokinase; ALDOC, fructose-bisphosphate aldolase C; TPI1, triosephosphate isomerase; GAPDH, glyceraldehyde-3-phosphate dehydrogenase; PGK1, phosphoglycerate kinase 1; PGAM1, phosphoglycerate mutase 1; ENO2, gamma-enolase; PKM1, pyruvate kinase isozymes M1/M2; DLD, dihydrolipoyl dehydrogenase, mitochondrial.
